Enzyme: 1,3-beta-D-glucan phosphorylase
EC 2.4.1.97
Class: Transferases > Glycosyltransferases > Hexosyltransferases
Systematic name: (1->3)-beta-D-glucan:phosphate alpha-D-glucosyltransferase
Also called: laminarin phosphoryltransferase; 1,3-beta-D-glucan:orthophosphate glucosyltransferase; 1,3-beta-D-glucan:phosphate alpha-D-glucosyltransferase

[Reaction]
- [(1->3)-beta-D-glucosyl]n + phosphate = [(1->3)-beta-D-glucosyl]n-1 + alpha-D-glucose 1-phosphate

[Reactions in KEGG]
- 1,3-beta-D-Glucan(n) + Orthophosphate <=> 1,3-beta-D-Glucan(n-1) + D-Glucose 1-phosphate (R06018)
- 1,3-beta-D-Glucan + Orthophosphate <=> 1,3-beta-D-Glucan + D-Glucose 1-phosphate (R03116)

[Substrates]
- [(1->3)-beta-D-glucosyl]n; phosphate

[Products]
- [(1->3)-beta-D-glucosyl]n-1; alpha-D-glucose 1-phosphate

[Comment]
- Acts on a range of beta-1,3-oligoglucans, and on glucans of laminarin type. Different from EC 2.4.1.30 (1,3-beta-oligoglucan phosphorylase) and EC 2.4.1.31 (laminaribiose phosphorylase).

[History]
- EC 2.4.1.97 created 1978

[References]
- Albrecht GJ and Kauss H. Purification, crystallization and properties of a beta-(1->3)-glucan phosphorylase from Ochromonas malhamensis. Phytochemistry 10:1293-1298 (1971)
